Proposed model of MEK as a key regulatory pathway of the IFN response against RV and RSV in airway epithelial cells
MEK inhibition drives anti-viral defence in RV but not RSV challenged human airway epithelial cells through AKT/p70S6K/4E-BP1 signalling. Engin Baturcam, et al. Cell Commun Signal. 2019;17:78. PMC6639958, F8

Proposed model of MEK as a key regulatory pathway of the IFN response against RV and RSV in airway epithelial cells. PI3K activation leads to activation of the AKT pathway following MEK inhibition. Upon RV or RSV infection, TLR3/RIG-I sensors activate the IRF3 pathway, which enables the transcription of type I and III IFN genes. At early stage of the infection, AKT induces deactivation of the translational repressor 4E-BP1 by phosphorylation and activation of p70S6K by phosphorylation, which eventually promote initiation of mRNA translation of IFN related genes. At late stage of a potent viral infection (RSV), MEK inhibition decreases STAT3 activation, which results in the reduction of the expression of the transcription repressor of IFNB1 gene, PRDI-BF1, thereby creating a supplementary positive feedback loop

Possible Homo sapiens genes, matched automatically to the figure's text: EGFR, IFNAR1, IFNAR2, PBK, TLR3, IRF3, STAT3, STAT2
